ZFPM2: pathway-derived functional interactions
Reactome functional interaction network. Organism: Homo sapiens.

ZFPM2 is acted on by [expression control, same complex, shared input] GATA2.
ZFPM2 is functionally linked, without direction, to [same complex, shared input] GATA1, GATA3, GATA4, GATA5, GATA6, NR5A1, WT1.